# Probable Xaa-Pro aminopeptidase CPC735_009100 (gene (REFSEQ) METALLOPEPTIDASE M24 FAMILY PROTEIN, UniProt C5PAH2, HMDBP14097); also called Aminoacylproline aminopeptidase, Prolidase

Organism: Coccidioides posadasii C735 delta SOWgp
EC: 3.4.11.9
Specific function: Catalyzes the removal of a penultimate prolyl residue from the N-termini of peptides.
Domains: AMP_N (PF05195), Peptidase_M24 (PF00557)

## Associated metabolites
Prolyl; Tripeptide

## Gene Ontology
Molecular function: metalloaminopeptidase activity; manganese ion binding

## References
PMID 19717792